CXCL8 (Homo sapiens): relations recorded in Comparative Toxicogenomics Database (part 2 of 3)
This database curates links between chemicals and genes. Its gene-to-gene pairs are inferred by rule, often only because both genes are linked to the same chemical, so the cited papers may not show a direct effect.

CXCL8 has its state changed by ALDH1A1 [PMID 17235257, 17763283, 27793605]; ALDH1A2 [PMID 10862743, 12547725, 16166285, 16368932, 16818722, 16982809 and 5 more]; ALDH1A3 [PMID 16207763, 16836633, 17235257, 17473173, 17526768, 17763283 and 2 more]; ALDH2 [PMID 10940605]; ALOX5 [PMID 8969274, 10698703, 15337792, 19706323, 20302854, 20457211 and 3 more]; ALPP [PMID 1495895, 27239218]; ANXA1 [PMID 17709599, 18832182, 21533553, 21777521, 23526216]; AOC3 [PMID 8969274, 15337792, 16081681, 19706323, 20302854, 20457211 and 3 more]; APP [PMID 8969274, 10051702, 10359894, 10919993, 12192006, 15337792 and 40 more]; AQP7 [PMID 11972053, 25680285]; AQP9 [PMID 11972053, 15336539, 16968895, 19100828, 19341753, 21777978 and 6 more]; AR [PMID 20711410, 22107839, 27239218]; ARID5B [PMID 19100307, 24712521, 27605418]; AS3MT [PMID 22015448, 22868225, 22955273, 24140498, 25194983, 25349987 and 3 more]; ATF3 [PMID 34364923]; ATOX1 [PMID 22981796, 32278528]; ATP7A [PMID 8969274, 11350187, 14985339, 15337792, 15467011, 15923132 and 14 more]; ATP7B [PMID 10919993, 16549536, 20457211, 22981796, 24368744, 24522273 and 1 more]; BCHE [PMID 30080993, 36416909]; BCL2 [PMID 15449323, 16715183]; BCR [PMID 9609743, 10051702, 16849647, 29452068]; BGN [PMID 10919993, 20457211, 35234341]; BICD1 [PMID 10051702, 10359894, 10919993, 15744755, 17450221, 17618502 and 30 more]; BMI1 [PMID 10919993, 20457211, 21445297]; BMP15 [PMID 16517565, 19401270, 22366471].
CXCL8 has its state changed by BMP2 [PMID 16517565, 19401270, 23313114]; BRD2 [PMID 26212199]; BRD4 [PMID 26212199]; CA1 [PMID 16606632, 23720494, 30635848]; CAT [PMID 7491977, 8969274, 9825118, 10051702, 10359894, 10899936 and 57 more]; CD247 [PMID 12753408, 24792400]; CD28 [PMID 12753408, 24792400]; CD36 [PMID 21075133, 35380827]; CD3D [PMID 12753408, 24792400]; CD3E [PMID 12753408, 24792400]; CD3G [PMID 12753408, 24792400]; CDH13 [PMID 10051702, 10359894, 10919993, 15744755, 17450221, 17618502 and 30 more]; CES1 [PMID 21049984, 21457203]; CES2 [PMID 21049984, 21457203]; CGA [PMID 16517565, 19401270, 19501113, 20378682, 21737371, 22285649 and 2 more]; CGB3 [PMID 2544411, 7589908, 7655650, 8263139, 11559018, 12207160 and 12 more]; CGB5 [PMID 2544411, 7589908, 7655650, 8263139, 11559018, 12207160 and 12 more]; CGB8 [PMID 2544411, 7589908, 7655650, 8263139, 11559018, 12207160 and 12 more]; CLDN3 [PMID 22981796, 23053666]; CLDN4 [PMID 22981796, 23053666]; CNR1; CNR2; COMT [PMID 15288375, 16517565, 19401270]; CREB1 [PMID 23526216]; CRH [PMID 2831029, 8888355, 20570051, 29935159].
CXCL8 has its state changed by CSF1 [PMID 8193360, 11103787]; CSF2 [PMID 8969274, 12176910, 15337792, 19706323, 20302854, 20457211 and 4 more]; CSF3 [PMID 21777978, 22940758, 24140498, 29355690, 30748021]; CTSL [PMID 23968587, 25680285]; CTSLP8 [PMID 34510316, 36416909]; CYBA [PMID 18414230]; CYP11B1 [PMID 16054388, 19900470, 22172629, 29935159]; CYP11B2 [PMID 12783697, 27239218]; CYP17A1 [PMID 15562394, 15640159, 15666818, 15934942, 16030167, 21427057 and 3 more]; CYP19A1 [PMID 9435150, 16024248, 16030167, 16054388, 16517565, 16569475 and 7 more]; CYP1A1 [PMID 8969274, 10051702, 10359894, 10919993, 15276085, 15337792 and 53 more]; CYP1A2 [PMID 1302044, 8969274, 10051702, 10359894, 10919993, 12070353 and 63 more]; CYP1B1 [PMID 8969274, 15276085, 15479032, 18377686, 18824010, 20541004 and 2 more]; CYP26A1 [PMID 17235257, 17763283, 18059332]; CYP26B1 [PMID 17235257, 17763283, 29379198]; CYP27A1 [PMID 8078928, 16142584]; CYP27B1 [PMID 12753408, 16494812, 21542014, 26704532]; CYP2A6 [PMID 10616189, 11376561, 18212800, 22119045, 23199342, 35147423 and 1 more]; CYP2B6 [PMID 10051702, 10359894, 10919993, 15744755, 17450221, 17618502 and 34 more]; CYP2C19 [PMID 9714305, 10051702, 10359894, 10919993, 11504702, 15744755 and 40 more]; CYP2C9 [PMID 8969274, 15337792, 19706323, 20302854, 20457211, 24759736 and 3 more]; CYP2D6 [PMID 8969274, 10051702, 10359894, 10919993, 15337792, 15744755 and 46 more]; CYP2E1 [PMID 1302044, 8969274, 10573527, 10919993, 12070353, 15051535 and 16 more]; CYP3A4 [PMID 8445979, 8969274, 10919993, 11504702, 15337792, 17118622 and 26 more]; CYP3A5 [PMID 10919993, 17118622, 18824010, 20457211, 20541004, 20946948 and 5 more].
CXCL8 has its state changed by CYP4A11 [PMID 8969274, 15337792, 19706323, 20302854, 20457211, 24759736 and 3 more]; DCXR [PMID 8969274, 15337792, 19706323, 20302854, 20457211, 24759736 and 3 more]; DDC [PMID 11445284, 16715183]; DEK [PMID 10919993, 17665966, 20457211, 21682256, 28558019, 35264022 and 1 more]; DUOX1 [PMID 27427241]; DUSP1 [PMID 17709599, 18832182, 21533553, 21911040, 22171160, 23526216]; EDN1 [PMID 10100047, 11103787]; EGF [PMID 1502195, 16606632, 17709599, 17805209, 18832182, 21533553 and 2 more]; EGFR [PMID 24555532]; EGR1 [PMID 29787794]; ELAVL1 [PMID 19591856, 22003189]; EPO [PMID 10919993, 20457211, 22013135]; ERBB2 [PMID 33396024]; ERN1 [PMID 28973481]; ESR1 [PMID 16061840, 16517565, 17665966, 19401270, 21682256, 31520823 and 1 more]; ESRRA [PMID 16517565, 19401270, 20351196]; F2 [PMID 2125206, 19132727, 19263519]; F3 [PMID 17450221]; FADS1 [PMID 21457203]; FAM66C [PMID 17665966, 21682256, 34418280, 35264022]; FCAMR [PMID 21757418, 22331494, 23159502, 28355232]; FGF20 [PMID 12360478, 17709599, 18832182, 21533553, 23526216]; FGF21 [PMID 15902306, 17665966, 21682256, 35264022]; FGF23 [PMID 12753408, 15264182, 15917335, 16020653, 23281135]; FGF8 [PMID 16517565, 19401270].
CXCL8 has its state changed by FGF9 [PMID 16517565, 19401270, 22798350]; FLOT1 [PMID 19428942, 22300531, 22669515, 22931364, 24211531, 24844442 and 2 more]; FLOT2 [PMID 19428942, 22300531, 22669515, 22931364, 24211531, 24844442 and 2 more]; FOS [PMID 31639410]; FOSB [PMID 31639410]; FOSL1 [PMID 31639410]; FOSL2 [PMID 31639410]; FSHB [PMID 7655650, 8263139, 16517565, 17028438, 18535249, 19081562 and 15 more]; G3BP1 [PMID 17665966, 21682256, 35264022, 35945655, 36416909]; GATA2 [PMID 29966605]; GATA3 [PMID 29966605]; GC [PMID 6894152, 12753408]; GCLC [PMID 10919993, 11673643, 12504668, 16599007, 17391980, 17724089 and 9 more]; GCLM [PMID 10919993, 12975258, 17724089, 20457211, 32715377]; GDF9 [PMID 16517565, 19401270, 22366471]; GEMIN4 [PMID 10051702, 10359894, 10919993, 15744755, 17450221, 17618502 and 30 more]; GH1 [PMID 16715183, 17311540, 17324600]; GPX1 [PMID 8824885, 8969274, 15337792, 19706323, 20302854, 20457211 and 3 more]; GRB14 [PMID 10051702, 10359894, 10919993, 15744755, 17450221, 17618502 and 30 more]; GSK3B [PMID 10919993, 20457211, 25246272]; GSS [PMID 10919993, 18487201, 20457211]; GSTA1 [PMID 10919993, 16890185, 20457211]; GSTM1 [PMID 10919993, 20457211, 21621609, 21925487, 25420021]; GSTM2 [PMID 10905636, 17709599, 18832182, 21533553, 23526216]; GSTM3 [PMID 10905636, 17709599, 18832182, 21533553, 23526216].
CXCL8 has its state changed by GSTO1 [PMID 12928150, 16930657, 22015448, 24140498, 25680285]; GSTP1 [PMID 8398164, 8584542, 10051702, 10359894, 10919993, 15744755 and 40 more]; GSTT1 [PMID 15935803, 36416909]; HCAR2 [PMID 16386710, 17235257, 17763283]; HCAR3 [PMID 16386710, 17235257, 17763283]; HIF1A [PMID 17709599, 18832182, 20042640, 21533553, 23526216, 28973481]; HMOX1 [PMID 10919993, 15602829, 17235257, 17709599, 17763283, 18832182 and 6 more]; HNF1B [PMID 17665966, 21682256, 32623698, 35264022]; HPGD [PMID 17709599, 18832182, 19584167, 21533553, 23526216]; HRAS [PMID 14971653, 25448439]; HRH2 [PMID 9609743, 10051702, 12065299, 29452068]; HSD11B1 [PMID 15877012, 16054388, 16751407, 21146893, 21453287, 22178014 and 3 more]; HSD17B1 [PMID 16054388, 16517565, 18855374, 19401270, 27239218]; HSD17B12 [PMID 16166196, 16517565, 17280614, 17641292, 19401270]; HSD17B2 [PMID 16054388, 16517565, 19401270, 27239218]; HSD17B3 [PMID 17071532, 17158782, 27239218]; HSD17B4 [PMID 16054388, 16517565, 19401270, 27239218]; HSD17B7 [PMID 16054388, 16517565, 19401270]; HSD3B1 [PMID 16054388, 27239218]; HSPA1A [PMID 22404339, 29787794, 31730894]; HSPA1B [PMID 16513158, 16606632, 30635848]; HTN3 [PMID 8969274, 15337792, 18975018, 19706323, 20302854, 20457211 and 3 more]; HTR1D [PMID 15802305, 17203304]; HTR3A [PMID 15802305]; HTR4 [PMID 15802305].
CXCL8 has its state changed by HTR7 [PMID 15802305]; IAPP [PMID 8969274, 15337792, 19706323, 20302854, 20457211, 23793354 and 3 more]; IFNA1 [PMID 16005709, 16568373, 16606632, 30635848, 35147423]; IFNA13 [PMID 16005709, 16568373, 16606632, 30635848, 35147423]; IFNG [PMID 8969274, 15337792, 16568373, 16606632, 19306086, 19706323 and 12 more]; IGF1 [PMID 1332906, 8969274, 11103787, 15337792, 16517565, 17656051 and 18 more]; IGF2 [PMID 16517565, 19401270, 24055520]; IL10 [PMID 7582491, 12548226, 15698409, 17709599, 18832182, 21533553 and 1 more]; IL13 [PMID 8969274, 15337792, 19706323, 20302854, 20457211, 24518246 and 3 more]; IL1A [PMID 1502195, 8218930, 9278552, 15167967, 15679580, 16606632 and 6 more]; IL1B [PMID 1502195, 1515551, 7582491, 8398164, 8584542, 8969274 and 49 more]; IL1F10 [PMID 10051702, 10359894, 10919993, 15744755, 17450221, 17618502 and 30 more]; IL1RN [PMID 10051702, 10359894, 10919993, 15744755, 17450221, 17618502 and 32 more]; IL32; IL4; IL6 [PMID 8398164, 8584542, 10051702, 10359894, 10919993, 15744755 and 42 more]; INS [PMID 3511099, 7956951, 8725009, 8895337, 8969274, 9589670 and 33 more]; IRAK1 [PMID 23680697]; ITCH [PMID 35385713]; ITGB3 [PMID 15802305, 16724005, 17203304]; JAG1 [PMID 35385713]; KCND2 [PMID 17665966, 21682256, 34418280, 35264022]; KCNQ1 [PMID 10051702, 10359894, 10919993, 15744755, 17450221, 17618502 and 30 more]; KEAP1 [PMID 10919993, 20457211, 21972102]; KHSRP [PMID 25352548].
CXCL8 has its state changed by KL [PMID 17710231, 23281135]; KLF4 [PMID 10919993, 20457211, 21833590]; LEP [PMID 10871313, 10965932, 16154199, 16606632, 19147270, 19263519 and 2 more]; LHB [PMID 2667955, 6430271, 7589908, 8263139, 11466222, 16517565 and 6 more]; LPL [PMID 17665966, 20628023, 21682256, 35264022]; MAOA [PMID 15802305, 18405062]; MAP2K1 [PMID 22048642]; MAPK1 [PMID 22094458]; MAPK14 [PMID 23851002]; MAPK3 [PMID 22094458]; MAPK8 [PMID 22171160]; MCOLN1 [PMID 16606632, 20864526, 30635848]; MIR149 [PMID 10051702, 10359894, 10919993, 15744755, 17450221, 17618502 and 30 more]; MIR182 [PMID 16606632, 22045813, 30635848]; MIR183 [PMID 16606632, 22045813, 30635848]; MIR218-2 [PMID 28864214]; MIR23B [PMID 17665966, 21682256, 34418280, 35264022]; MIR96 [PMID 16606632, 22045813, 30635848]; MPO [PMID 1666626, 10919993, 11504702, 17118622, 19464576, 20457211 and 11 more]; MRGPRX2 [PMID 34826398]; MTHFR [PMID 7647779, 16715183, 19100307, 19646848, 22981796, 24241962 and 2 more]; MTNR1B [PMID 20207350, 27239218]; MYC [PMID 10919993, 12226097, 20457211]; MYD88 [PMID 23194525, 23680697]; N6AMT1 [PMID 21193388, 24140498].
CXCL8 has its state changed by NAMPT [PMID 16517565, 19401270, 23315983]; NAT2 [PMID 10051702, 10359894, 10919993, 15744755, 17450221, 17618502 and 33 more]; NBDY [PMID 16606632, 23720494, 30635848]; NFE2L2 [PMID 10919993, 11287661, 19608619, 19879285, 20124447, 20457211 and 7 more]; NFKB1 [PMID 22171160]; NGB [PMID 16606632, 19154338, 30635848, 35065218]; NLRP3 [PMID 28056339]; NNMT [PMID 10919993, 20457211, 31909875]; NOD1; NOD2 [PMID 22003189]; NOS2 [PMID 17709599, 18832182, 21147091, 21533553, 23526216]; NPPB [PMID 16333235, 20339970]; NQO1 [PMID 8969274, 9343371, 10919993, 15044633, 15337792, 19608619 and 9 more]; NR0B2 [PMID 17665966, 21682256, 22062806, 35264022]; NR1I2 [PMID 17665966, 21682256, 24204015, 26616219, 35264022]; NR1I3 [PMID 32428594, 36416909]; NR3C1 [PMID 17716631, 29935159]; NR3C2 [PMID 16566900, 29935159]; NTS; NUPR1 [PMID 16822955, 17665966, 21682256, 35264022]; OTUB1 [PMID 10919993, 20457211, 35234341]; OXT [PMID 16554389, 29935159]; PARK7 [PMID 10919993, 18331584, 20457211]; PARP1 [PMID 15802305, 21990073]; PDGFA [PMID 17709599, 18832182, 19201774, 21533553, 23526216].
CXCL8 has its state changed by PDGFRB [PMID 10919993, 20457211, 29857117]; PIGR [PMID 21757418, 22331494, 23159502, 28355232]; PKM [PMID 17665966, 21682256, 22574221, 35264022, 36416909]; PLA2G5 [PMID 9495842, 21457203]; PLD1 [PMID 17640750, 17709599, 18832182, 21533553, 23526216]; PLD2 [PMID 17640750, 17709599, 18832182, 21533553, 23526216]; PNP [PMID 12928150, 19248796, 25680285]; POMC [PMID 2831029, 9881897, 16551645, 21332028, 21396343, 21466837 and 1 more]; PON1 [PMID 10919993, 20079818, 20457211]; PON2 [PMID 16185677, 17665966, 21682256, 35264022]; PON3 [PMID 10919993, 20079818, 20457211]; POR [PMID 8969274, 15337792, 19706323, 20302854, 20457211, 20561902 and 7 more]; PPARA [PMID 17665966, 20404010, 21075133, 21682256, 35264022]; PPARG [PMID 17235257, 17665966, 17763283, 18485432, 21682256, 32623698 and 1 more]; PPCDC [PMID 16606632, 23720494, 30635848]; PPP2CA [PMID 11278485, 22205926]; PRDX1 [PMID 8969274, 15337792, 19706323, 20302854, 20457211, 24759736 and 2 more]; PRKAA2 [PMID 10051702, 10359894, 10919993, 15744755, 17450221, 17618502 and 30 more]; PRKCD [PMID 8969274, 15337792, 19706323, 20302854, 20457211, 24759736 and 3 more]; PRL [PMID 956353, 2943108, 8977754, 9334596, 12650681, 16517565 and 2 more]; PRNP [PMID 8969274, 15337792, 17112476, 19706323, 20302854, 20457211 and 3 more]; PSEN1 [PMID 10051702, 10359894, 10919993, 15744755, 16606632, 17450221 and 33 more]; PTGDS [PMID 16386710, 17235257, 17763283]; PTGES [PMID 17369862, 17709599, 18832182, 19428335, 20042640, 21533553 and 1 more]; PTGES2 [PMID 17709599, 18832182, 21533553, 23526216].
CXCL8 has its state changed by PTGS1 [PMID 10231640, 10718109, 14508638, 16386710, 16894348, 17084486 and 7 more]; PTGS2 [PMID 7575673, 8621535, 8662662, 9266823, 9705326, 10231640 and 57 more]; PTH [PMID 12753408, 15891005]; PTMA [PMID 10919993, 19442654, 20457211]; PTPRD [PMID 10051702, 10359894, 10919993, 15744755, 17450221, 17618502 and 30 more]; RAPGEF3 [PMID 22363678]; RAPGEF4 [PMID 22363678]; RBP4 [PMID 17665966, 21682256, 31228551, 35264022]; RDH10 [PMID 16982809, 17235257, 17763283]; RELA [PMID 21533553, 24844442, 25540590, 27427241, 29787794]; RETN [PMID 14671216, 17665966, 21682256, 35264022]; RFK [PMID 10919993, 20457211, 21308351]; RNASEL [PMID 17665966, 21682256, 24651439, 35264022]; SAMSN1 [PMID 21757418, 22331494, 23159502, 28355232]; SCO1 [PMID 21563821, 22981796]; SCO2 [PMID 21563821, 22981796, 23345593]; SDR16C5 [PMID 17235257, 17763283, 27793605]; SELENBP1 [PMID 8969274, 10022265, 22981796, 23720494, 29255262]; SGK2 [PMID 17665966, 21682256, 24204015, 35264022]; SIRT1 [PMID 17709599, 18832182, 20844277, 21533553, 23257246, 23526216]; SIRT6 [PMID 8969274, 15337792, 19706323, 20302854, 20457211, 24759736 and 3 more]; SLC11A2 [PMID 16606632, 19263519, 19306086, 23764342, 30635848]; SLC13A5 [PMID 17665966, 32634519]; SLC16A1 [PMID 17976262, 19023563, 19239227, 25053413, 36416909]; SLC19A1 [PMID 19100307, 25078587, 27605418].
CXCL8 has its state changed by SLC19A3 [PMID 16385087, 26528626]; SLC22A1 [PMID 15180920, 16385087, 17588137, 17884996, 18958421, 19135038 and 10 more]; SLC22A11 [PMID 12388633, 20639259, 21075133, 36416909]; SLC22A12 [PMID 20639259, 21075133]; SLC22A2 [PMID 12065299, 15251863, 15496291, 16006492, 16385087, 19740083 and 2 more]; SLC22A3 [PMID 15679717, 16385087, 17920670, 21697722, 23562376]; SLC22A6 [PMID 8969274, 12065299, 12388633, 15251863, 15496291, 16006492 and 9 more]; SLC22A7 [PMID 12065299, 12065749, 12388633, 15901346, 16006492, 19100307 and 2 more]; SLC22A8 [PMID 10224140, 12065299, 15251863, 15319347, 16006492, 16098483 and 9 more]; SLC22A9 [PMID 12388633, 31048000, 36416909]; SLC23A1 [PMID 16715183, 20519558]; SLC23A2 [PMID 16715183]; SLC29A1 [PMID 16868479, 17695509, 18383843, 18992248, 28007550]; SLC2A1 [PMID 17064664, 17665966, 21265952, 21682256, 21777978, 23615963 and 4 more]; SLC30A1 [PMID 16606632, 18615482, 30635848]; SLC30A10 [PMID 19263519, 22926781, 24576911, 26628504, 28860195]; SLC30A2 [PMID 16606632, 17065149, 17126599, 17349999, 19494234, 19496757 and 1 more]; SLC30A3 [PMID 16606632, 17349999, 30635848]; SLC30A5 [PMID 16606632, 17234632, 30635848]; SLC30A8 [PMID 16606632, 16984975, 30635848]; SLC31A1 [PMID 22981796, 25594011, 32278528]; SLC31A2 [PMID 22981796, 24522273]; SLC39A1 [PMID 11301334, 12888280, 14525987, 15322118, 16606632, 17126599 and 2 more]; SLC39A14 [PMID 19263519, 24576911, 28860195]; SLC39A2 [PMID 10919993, 18385089, 20457211].
CXCL8 has its state changed by SLC39A4 [PMID 12801924, 14709598, 15322118, 16606632, 17126599, 17202136 and 1 more]; SLC39A6 [PMID 12839489, 16606632, 17126599, 18272141, 30635848]; SLC39A8 [PMID 16606632, 17391980, 18390834, 18556457, 20399800, 21842098 and 4 more]; SLC3A1 [PMID 14572605, 18845132]; SLC3A2 [PMID 9761775, 22003094]; SLC40A1 [PMID 19263519, 22178646]; SLC45A4 [PMID 8969274, 15337792, 19706323, 20302854, 20457211, 24759736 and 3 more]; SLC46A1 [PMID 19100307, 21879757, 27605418]; SLC47A1 [PMID 16385087, 19172157, 22419765, 24001450, 27871888]; SLC47A2 [PMID 16385087, 22419765, 24001450, 27871888]; SLC5A1 [PMID 17665966, 21682256, 23927891, 35264022]; SLC6A4 [PMID 15802305, 17203304]; SLC7A11 [PMID 10919993, 20457211, 35234341]; SLCO1A2 [PMID 15180920, 16702441, 17588137, 17884996, 18958421, 19100307 and 11 more]; SLCO1B1 [PMID 8398164, 8584542, 10051702, 10359894, 10919993, 15180920 and 68 more]; SLCO1B3 [PMID 10051702, 10359894, 10919993, 15180920, 15744755, 16387846 and 53 more]; SLCO2A1 [PMID 15180920, 17588137, 17884996, 18958421, 19135038, 20943792 and 8 more]; SLCO2B1 [PMID 15180920, 16387846, 17588137, 17884996, 18958421, 19135038 and 16 more]; SLCO5A1 [PMID 15180920, 17588137, 17884996, 18958421, 19135038, 20943792 and 8 more]; SMIM1 [PMID 22981796, 23720494]; SMOX [PMID 11504702, 19464576, 23707493, 28947239, 30204913]; SNCA [PMID 8969274, 10919993, 15337792, 19706323, 20302854, 20457211 and 5 more]; SOD1 [PMID 8398164, 8584542, 8824885, 8969274, 15337792, 16272461 and 8 more]; SOD2 [PMID 8969274, 10051702, 10359894, 10464329, 10919993, 11297530 and 54 more]; SP1 [PMID 17391980, 18556457, 20399800, 21842098, 28288823, 30572105 and 1 more].
CXCL8 has its state changed by SSB; STS [PMID 16054388, 27239218]; SULT1A1 [PMID 21757418, 22331494, 23159502, 24307569]; SULT1E1 [PMID 16517565, 19401270]; TAB2 [PMID 10051702, 10359894, 10919993, 15744755, 17450221, 17618502 and 29 more]; TBX19 [PMID 16390921, 29935159]; TF [PMID 8782865, 19263519]; TGFB1 [PMID 10919993, 11260395, 14732287, 16517565, 18635743, 19401270 and 2 more]; TLR2 [PMID 15910421]; TLR3 [PMID 25458486]; TLR4 [PMID 15910421, 23194525, 23680697, 23692033, 27183587]; TNF [PMID 1515551, 1993070, 7532385, 7534305, 7956951, 8398164 and 54 more]; TNFRSF1A [PMID 28864214]; TNFSF10 [PMID 11750847, 35147423]; TP53 [PMID 10919993, 12967322, 20457211]; TP63 [PMID 21757418, 22331494, 23159502, 25566987]; TPH1 [PMID 15802305, 17203304, 18405062]; TRPM7 [PMID 16606632, 30635848, 30770447]; TRPV1 [PMID 10051702, 10359894, 10919993, 15744755, 17450221, 17618502 and 30 more]; TRPV5 [PMID 16606632, 23968883, 30635848]; TRPV6 [PMID 16606632, 19263519, 21146870, 30635848]; TTPA [PMID 10896705, 15300460, 16715183, 19566498]; TYMP [PMID 11103787]; TYR [PMID 10919993, 20457211, 20685355]; UBE2E2 [PMID 10051702, 10359894, 10919993, 15744755, 17450221, 17618502 and 30 more].
CXCL8 has its state changed by VDR [PMID 27450565]; VEGFA [PMID 8969274, 15337792, 17709599, 18832182, 19706323, 20302854 and 8 more]; VPS26A [PMID 10051702, 10359894, 10919993, 15744755, 17450221, 17618502 and 30 more]; XBP1 [PMID 28973481]; XDH [PMID 8969274]; XPC [PMID 10051702, 10359894, 10919993, 15744755, 17450221, 17618502 and 30 more]; YWHAZ [PMID 17665966, 21682256, 35264022, 35945655, 36416909].
CXCL8 is affected by (+)-catechin [PMID 29935159]; (-)-anisomycin [PMID 20116850, 22003189, 36928891]; (-)-demecolcine [PMID 23649840]; (-)-epigallocatechin 3-gallate [PMID 12663506, 18377686, 18413660, 20816778, 32512070]; (1->3)-beta-D-glucan [PMID 10072544, 11527995, 12176910, 12225373, 12946449, 15196211 and 2 more]; (24S)-24-hydroxycholesterol [PMID 24802026]; (E)-1,3-dichloropropene [PMID 37863466]; (E)-roxithromycin [PMID 17524151]; (R)-noradrenaline; (R)-pantothenic acid [PMID 19397697]; (R,R,R)-alpha-tocopherol [PMID 19083475, 19135038, 25551565, 26270818]; (S)-colchicine [PMID 29594315]; (S)-naringenin [PMID 19135038]; 1'-acetoxychavicol acetate [PMID 15905586]; 1,1,1-trichloro-2,2-bis(4-hydroxyphenyl)ethane [PMID 30017638]; 1,10-phenanthroline [PMID 19641517]; 1,2,3-Trichloropropane [PMID 22952646]; 1,2,5,6,9,10-hexabromocyclododecane [PMID 26718265]; 1,2-dihexadecanoyl-sn-glycero-3-phosphocholine [PMID 19041333]; 1,2-naphthoquinone [PMID 21997482, 23724284]; 1,3-benzothiazole-2-thiol [PMID 20713136, 21920952, 25617811, 27965148, 29594315, 31734321]; 1,4-benzoquinone [PMID 17572062, 20541004, 23724284, 31958493]; 1,4-naphthoquinone [PMID 23333790]; 1,4-phenylenediamine [PMID 16099135, 18494145, 20491607, 20713136, 21920952, 24136171 and 4 more]; 1,8-cineole [PMID 23872422].
CXCL8 is affected by 1-(2,6,6-trimethylcyclohex-2-en-1-yl)but-2-enone [PMID 27965148]; 1-Aminopyrene [PMID 19879285, 23458896]; 1-Methylfluorene [PMID 23724284]; 1-O-palmitoyl-2-O-(5-oxovaleryl)-sn-glycero-3-phosphocholine [PMID 16386258]; 1-chloro-2,4-dinitrobenzene [PMID 12781210, 16099135, 17118622, 17636246, 18494145, 18495191 and 16 more]; 1-fluoro-2,4-dinitrobenzene [PMID 12781210, 19427879, 25091725]; 1-hydroxy-1-norresistomycin [PMID 29596799]; 1-nitronaphthalene [PMID 23724284]; 1-nitropyrene [PMID 12393170, 19041380, 19428942, 19879285, 21540303, 23458896 and 2 more]; 1-phenyl-1-cyclopentanecarboxylic acid 2-[2-(diethylamino)ethoxy]ethyl ester [PMID 32816093]; 12-HETE [PMID 25600587]; 14-Deoxy-11,12-didehydroandrographolide [PMID 27089844]; 15-acetyldeoxynivalenol [PMID 23792671]; 15-deoxy-delta(12,14)-prostaglandin J2 [PMID 14998300, 18485432, 20174873, 23688403]; 17alpha-ethynylestradiol [PMID 36113621]; 17beta-estradiol [PMID 12574206, 14699072, 15866594, 16298037, 16517565, 19401270 and 7 more]; 17beta-hydroxy-17-methylestra-4,9,11-trien-3-one [PMID 20711410]; 17beta-hydroxy-5alpha-androstan-3-one [PMID 27239218]; 2,2',4,4',5,5'-hexachlorobiphenyl [PMID 25433332]; 2,2',4,4'-Tetrabromodiphenyl ether [PMID 19211157, 24296301, 31622892]; 2,2',5,5'-tetrachlorobiphenyl [PMID 36804509]; 2,2'-bipyridine [PMID 24570342]; 2,2,2-tetramine [PMID 12432545]; 2,3,7,8-tetrachlorodibenzodioxine [PMID 12377990, 16263508, 16517565, 17101203, 17823304, 17934341 and 12 more]; 2,3-bis(4-hydroxyphenyl)propionitrile [PMID 30445053].
CXCL8 is affected by 2,4,6-trinitrobenzenesulfonic acid [PMID 12781210, 20090409, 22410118, 22609641]; 2,4-D [PMID 37236337]; 2,4-di-tert-butylphenol [PMID 30945539]; 2,4-diaminotoluene [PMID 29594315]; 2,4-dinitroiodobenzene [PMID 19427879]; 2-(2-amino-3-methoxyphenyl)chromen-4-one [PMID 10871313, 10919993, 11110672, 11527995, 11675405, 12016129 and 27 more]; 2-Ethylhexyl acrylate [PMID 27965148]; 2-aminophenol [PMID 20491607, 20541004]; 2-aminopurine [PMID 18599499]; 2-bromo-2-(bromomethyl)pentanedinitrile [PMID 21920952, 27965148]; 2-hydroxyethyl methacrylate [PMID 30517439]; 2-hydroxypropyl methacrylate [PMID 21920952]; 2-methylcholine [PMID 21179406]; 2-methylserotonin [PMID 15802305]; 2-nitrofluorene [PMID 23724284]; 2-nitronaphthalene [PMID 23724284]; 2-palmitoylglycerol [PMID 37199045]; 2-tert-butylhydroquinone [PMID 30806763]; 2-trans,6-trans,10-trans-geranylgeranyl diphosphate [PMID 16511915]; 22-Hydroxycholesterol [PMID 19426978]; 24,25-Dihydroxyvitamin D [PMID 18379402]; 25-hydroxycholesterol [PMID 16142584, 19426978]; 27-Hydroxycholesterol [PMID 19426978, 24802026]; 3',5'-cyclic AMP [PMID 9258252]; 3,3',4',5-tetrachlorosalicylanilide [PMID 27965148].
CXCL8 is affected by 3,3',4,4',5-pentachlorobiphenyl [PMID 22262711, 25433332, 27663891, 28351761, 30768972, 35618242]; 3,3',5,5'-tetrabromobisphenol A [PMID 25461914, 26718265]; 3,3',5-triiodo-L-thyronine [PMID 32816093]; 3-Nitrobenzanthrone [PMID 19879285, 23724284]; 3-Nitrofluoranthene [PMID 19879285]; 3-acetyldeoxynivalenol [PMID 23792671]; 3-aminophenol [PMID 20713136]; 3-isobutyl-1-methyl-7H-xanthine [PMID 28628672]; 3-methyladenine [PMID 28867211]; 4'-hydroxydiclofenac [PMID 24104198]; 4'-methoxy-5,7-dihydroxyflavanone [PMID 28013186]; 4,4'-sulfonyldiphenol [PMID 29261303, 30292839, 36534918]; 4-(N-nitrosomethylamino)-1-(3-pyridyl)butan-1-one [PMID 15762874, 18508827]; 4-(ethoxymethylene)-2-phenyloxazol-5-one [PMID 8006454, 12781210, 17763283, 27965148]; 4-aminosalicylic acid [PMID 32816093]; 4-hydroxyphenyl retinamide [PMID 16230421]; 4-methoxyacetophenone [PMID 21920952]; 4-methylaminophenol [PMID 20491607, 27965148]; 4-nitroaniline [PMID 29594315]; 4-nitrobenzyl bromide [PMID 21920952]; 4-nitrophenol [PMID 23724284]; 4-octylphenol [PMID 37207816]; 4-phenylbutyric acid [PMID 17709599]; 5-Hydroxycapric acid [PMID 15326191]; 5-aza-2'-deoxycytidine [PMID 21856257].
CXCL8 is affected by 5-chloro-7-iodoquinolin-8-ol [PMID 29966605]; 5-fluorouracil [PMID 16584549, 35147423]; 6-Nitrochrysene [PMID 23724284]; 6-chloro-2,3,4,9-tetrahydro-1H-carbazole-1-carboxamide [PMID 26212199]; 6alpha-methylprednisolone [PMID 11280320, 19192274]; 7-ketocholesterol [PMID 23454145, 24895526]; 7alpha-hydroxycholesterol [PMID 16142584, 24802026]; 8-Br-cAMP [PMID 21056929, 22079614]; 8-OH-DPAT [PMID 15802305]; 9,10-phenanthroquinone [PMID 23724284]; AACOCF3 [PMID 18938131, 19162293]; AICA ribonucleotide [PMID 21745629]; AM-251 [PMID 17596442, 20619260, 20626112, 27071101, 27114535, 29883990 and 1 more]; Adenosine, cyclic 3',5'-[hydrogen [p(s)]-phosphorothioate] [PMID 22363678]; Altertoxin II [PMID 35405071]; Aluminum [PMID 23724284]; Ammothamnine [PMID 34459104]; Aroclor 1254 [PMID 17851650]; Arsenic [PMID 16084078, 22293942, 33396024]; Arsenic Trioxide [PMID 15894607, 17530438, 18922898, 20501519, 21777978, 22422340 and 5 more]; Atractylodin [PMID 34152691]; Augmentin [PMID 11390425]; B 581 [PMID 12085227]; BAY11-7085 [PMID 15300209, 16606632, 17636246, 22549761, 24609059]; BKM120 [PMID 36139627].
CXCL8 is affected by Bandrowski's base [PMID 18202158]; Benzethonium [PMID 20116850, 29594315]; Benzo[ghi]perylene [PMID 35182551]; Benzo[k]fluoranthene [PMID 23724284]; Benzoyl peroxide [PMID 21920952, 27965148]; Benzyl salicylate [PMID 27965148]; Bisphenol A diglycidyl ether [PMID 27965148]; Bisphenol A glycidylmethacrylate [PMID 27965148]; Butylbenzyl phthalate [PMID 23724284]; CD437 [PMID 12958071]; CH-223191 [PMID 24184330, 27836898, 29704546, 30768972, 35182551]; Ca ++ [PMID 15528384, 17000667]; Calcimycin [PMID 12789233, 15286717, 16134060, 17000667, 17588137, 18958421 and 6 more]; Cannabichromene [PMID 31368508]; Casuarictin [PMID 27473819]; Cereulide [PMID 32065293]; Chitosamine [PMID 18026701, 18080321, 19626664, 20113495, 20307528]; Clonidine [PMID 12065299, 12107048]; Copper [PMID 12432545, 18464055, 19747488, 20053132, 20971185, 22981796 and 2 more]; DDE [PMID 27589886, 28412309]; DDT [PMID 14604893, 28412309, 31521043]; Dasatinib [PMID 17962511, 32512068]; Delta(9)-tetrahydrocannabinol [PMID 11517236, 16818634, 26504004, 27421060, 28861508, 29113898 and 4 more]; Delta(9)-tetrahydrocannabinolic acid [PMID 28861508]; Didecyldimethylammonium [PMID 32763356].
CXCL8 is affected by Dithiothreitol [PMID 16219905]; Dodecyl gallate [PMID 27965148]; Dulaglutide [PMID 32004530]; Evodiamine [PMID 15710601]; FREE Fe [PMID 21605006, 23724284]; Fulvic acid [PMID 24063298]; GW 3965 [PMID 19426978]; GW 9662 [PMID 18485432]; Galactose [PMID 29412148]; Glucosamine [PMID 18026701, 18080321, 19626664, 20113495, 20307528]; Glucose [PMID 17665966, 20578705, 21682256, 25338943, 26179980, 35264022 and 1 more]; Glyphosate [PMID 37236337]; ICI 118551 [PMID 24904980]; Iproniazid [PMID 32816093]; Iron [PMID 21605006, 23724284]; Itraconazole [PMID 23688403]; KN-93 [PMID 18089838]; KT 5720 [PMID 17097691, 21969073]; L-ascorbic acid [PMID 16715183, 17879260, 19932582, 25551565, 26270818]; L-cystathionine [PMID 27664576]; L-cysteine [PMID 27664576]; L-homocysteine thiolactone [PMID 16715183]; L-selenocysteine [PMID 14572605]; LY294002 [PMID 16611624, 16794257, 17082639, 17606477, 19446813, 20932985 and 3 more]; Lactic Acid [PMID 36416909].
CXCL8 is affected by Licochalcone B [PMID 33647349]; Lipid A [PMID 16299289]; Lithium [PMID 11756416]; Luliconazole [PMID 23688403]; Manganese [PMID 19263519]; Mercury [PMID 11437639, 18393961]; Methylbenzethonium chloride [PMID 20116850]; Microcystin la [PMID 18405933]; Mizoribine [PMID 29594315]; Monobutylphthalate [PMID 32015430]; N(alpha)-methyl-L-tryptophan [PMID 31054353]; N,N,N',N'-tetrakis(2-pyridylmethyl)ethylenediamine [PMID 18615482, 26303504]; N,N-dimethylacetamide [PMID 27782292]; N-Acetyl-S-(1,2-dichlorovinyl)-cysteine [PMID 16844155]; N-[2-(4-bromocinnamylamino)ethyl]isoquinoline-5-sulfonamide [PMID 8969274, 17823304, 22363678]; N-acetyl-L-cysteine [PMID 8123758, 9628260, 9707512, 10022265, 10202011, 10696066 and 29 more]; N-benzyloxycarbonyl-L-leucyl-L-leucyl-L-leucinal [PMID 11698246, 12208513, 15139008, 16392133, 18457675, 24085292]; N-desethylamiodarone [PMID 22785256]; N-ethyl-5'-carboxamidoadenosine [PMID 23266380]; N-formyl-L-methionyl-L-leucyl-L-phenylalanine [PMID 11566077, 12946449, 17459229]; N-tosyl-L-phenylalanyl chloromethyl ketone [PMID 10540334, 10616907, 12016129, 12574206, 15139008, 15687330 and 2 more]; NS-398 [PMID 12946449, 17709599, 18096868, 21779360]; NSC 23766 [PMID 19349368, 36009428]; Niacin [PMID 17516992]; Nicotine [PMID 16598845, 22119045, 23199342, 34890707].
CXCL8 is affected by Nicotinic acid [PMID 17516992]; Nivalenol [PMID 17166736, 23688591, 27915442]; Nodularin [PMID 27061667]; Nonidet P-40 [PMID 26552463]; PD 168393 [PMID 23527233]; PGE1 alcohol [PMID 23526216]; PP2 [PMID 15831558, 19401270, 20181660, 25303742]; Phosphorus [PMID 17715259]; Platelet Activating Factor [PMID 15149885]; Platinum [PMID 23724284]; Polystyrenes [PMID 23274767, 25102311, 26585375]; Polyurethanes [PMID 26820842]; Primycin [PMID 28916286]; Proscillaridin [PMID 20116850]; Rebamipide [PMID 20198424]; Repaglinide [PMID 26528891]; Resveratrol [PMID 12765200, 14623829, 15180920, 15280659, 15489888, 15779068 and 37 more]; Rhein [PMID 21457705]; Ro 31-8220 [PMID 17000667]; Roquefortine C [PMID 29408666]; Rosiglitazone [PMID 11397815]; Rutecarpine [PMID 36928891]; S-(1,2-dichlorovinyl)-L-cysteine [PMID 35811015]; S-butyl-DL-homocysteine (S,R)-sulfoximine [PMID 20457211]; S-carboxymethyl-L-cysteine [PMID 24076166].
CXCL8 is affected by SB 203580 [PMID 10540334, 10919993, 11306435, 11504702, 11527995, 12016129 and 43 more]; SB-202190 [PMID 16365441, 21162728, 21453744, 24844442, 25446327, 25540590 and 2 more]; SB-239063 [PMID 21956143]; SR 144528 [PMID 10218491, 15115777]; SR11302 [PMID 34890707]; Selegiline [PMID 28108387]; Selenium [PMID 17293063]; Silver [PMID 20064793, 23086748, 24462830, 26014281, 27113704, 32062016]; Sodium salicylate [PMID 10328874]; Solithromycin [PMID 23359665]; Sulfates [PMID 18464055]; T-2 toxin [PMID 21453744]; TEMPO [PMID 19162161]; Tanshinone I [PMID 15849732]; Temsirolimus [PMID 22532600]; Tenofovir [PMID 24205323]; Tetramethylthiourea [PMID 8969274, 9628260, 9707512, 10022265]; Thioctic Acid [PMID 30758914]; Tiron [PMID 17395010]; Tolmetin glucuronide [PMID 24104198, 26528891]; Tomentosin [PMID 32227673]; Trihexyphenidyl [PMID 32816093]; Triptolide [PMID 20348278, 20633634]; Trolox [PMID 37497868]; Tryptanthrine [PMID 32173427].